Reaction catalysed:
- (2S)-[(R)-hydroxy(phenyl)methyl]succinyl-CoA + NAD(+) = (S)-2-benzoylsuccinyl-CoA + NADH + H(+)
Rhea reactions: (2S)-[(R)-hydroxy(phenyl)methyl]succinyl-CoA + NAD(+) = (S)-2-benzoylsuccinyl-CoA + NADH + H(+) (RHEA:70231)
Pathways recorded on its proteins:
- Xenobiotic degradation; toluene degradation (1)

Swiss-Prot proteins (1 in 1 organisms):
- Thauera aromatica: bbsD (Q9KJF1)

This is EC 1.1.1.429, (2S)-[(R)-hydroxy(phenyl)methyl]succinyl-CoA dehydrogenase.
Class: Oxidoreductases (EC 1.-.-.-) > Acting on the CH-OH group of donors (EC 1.1.-.-) > With NAD(+) or NADP(+) as acceptor (EC 1.1.1.-)
Comments:
- The enzyme, purified from the bacterium Thauera aromatica, is involved in an anaerobic toluene degradation pathway.
- It is specific for NAD(+).
